ADI PEG20
Homo sapiens, Comparative Toxicogenomics Database, MeSH C512527

ADI PEG20 results in decreased expression of protein:
- MKI67 (PMID 30008833)

Interactions in context:
- ASS1 protein affects the susceptibility to ADI PEG20 (PMID 30008833)

Effects on cell and tissue processes:
- [ASS1 protein affects the susceptibility to ADI PEG20] which affects apoptotic process, in Liver, Cell Line, Tumor (PMID 30008833)
- ADI PEG20 results in decreased cell growth, in Liver, Cell Line, Tumor (PMID 30008833)
- ADI PEG20 results in decreased cell population proliferation, in Liver, Cell Line, Tumor (PMID 30008833)
- ADI PEG20 results in increased negative regulation of mitotic cell cycle, in Liver, Cell Line, Tumor (PMID 30008833)
